PNPLA7, patatin-like phospholipase domain containing 7 (Homo sapiens)
============================================================

Lipid-related gene in the LIPID MAPS Proteome Database (LMP006656). Gene ID 375775. UniProt Q6ZV29.

Synonyms: C9orf111; NTE-R1; NTEL1
Alternate names: patatin-like phospholipase domain-containing protein 7
Map Location: 9q34.3
EC Number: 3.1.1.-
Summary: Human patatin-like phospholipases, such as PNPLA7, have been implicated in regulation of adipocyte differentiation and have been induced by metabolic stimuli (Wilson et al., 2006 [PubMed 16799181]).[supplied by OMIM, Jun 2008]
Function: Serine hydrolase, whose specific chemical modification by certain organophosphorus (OP) compounds leads to distal axonopathy.
Similarity: Belongs to the NTE family.
Similarity: Contains 1 patatin domain.
Similarity: Contains 3 cyclic nucleotide-binding domains.
Subcellular Location: Membrane ; Single-pass membrane protein {ECO
KEGG pathways: Glycerophospholipid metabolism
GO function: lysophospholipase activity (IEA)
GO process: lipid metabolic process (IEA)
GO component: endoplasmic reticulum (IEA); integral component of membrane (IEA); lysosome (IEA); mitochondrion (IEA); nucleus (IEA)
Domains: Acyl transferase/acyl hydrolase/lysophospholipase; Cyclic nucleotide-binding domain; Cyclic nucleotide-binding-like; Patatin/Phospholipase A2-related; RmlC-like jelly roll fold